MNXR183234: reaction in the MetaNetX namespace

Reaction: N-Acetylgalactosamine + Chondroitin 4-sulfate = (GalNAc)2(GlcA)1(S)1 + H2O
Not balanced or not checked.
Compounds:
- N-Acetylgalactosamine (MNXM164782; keggC:C01074)
- Chondroitin 4-sulfate (MNXM93250; seedM:cpd11716)
- (GalNAc)2(GlcA)1(S)1 (MNXM174037; seedM:cpd21735)
- H2O (WATER; mnx:WATER), H2O, charge 0, SMILES [H]O[H]

The same reaction in each source database:
- ModelSEED rxn39878: H2O + (GalNAc)2(GlcA)1(S)1 = Chondroitin 4-sulfate + GalNAc
